# EPRS1
Type: protein
Organism: Homo sapiens
Identifier: P07814
Protein name: Bifunctional glutamate/proline--tRNA ligase

Curated causal relations that act on it:
1. RPS6KB1 (Ribosomal protein S6 kinase beta-1) up-regulates the activity of EPRS1 by phosphorylation at Ser999 (NQGGGLSsSGAGEGQ).
  Evidence (PMID 28178239; Homo sapiens): Our studies reveal an unexpected adipogenic pathway resulting from mTORC1-S6K1 activation of EPRS ( xref ). These results establish the requirement for mTORC1-activated S6K1 to phosphorylate EPRS at Ser 999 ( xref ).
2. ATF4 (Cyclic AMP-dependent transcription factor ATF-4) increases the expression of EPRS1 by transcriptional regulation.
  Evidence (PMID 33384352; Homo sapiens): QRICH1 promotes the expression of translation-related genes. our combined ChIP-seq and RNA-seq analyses identified that QRICH1 and ATF4 were enriched at the promoters of these specific tRNA synthetases, and that ER stress positively regulated their transcription (Fig. 4I). Together, these findings suggest that QRICH1 and ATF4 modulate tRNA metabolic processes to promote secreted protein synthesis during ER stress.
3. CDK5 (Cyclin-dependent kinase 5) down-regulates EPRS1 by phosphorylation at Ser886 (LSQSSDSsPTRNSEP).
  Evidence (PMID 19647514; Homo sapiens): Ser(886) phosphorylation is required for the interaction of nsap1, which blocks eprs binding to target mrnas. The same phosphorylation event induces subsequent binding of ribosomal protein l13a and gapdh and restores mrna binding. Ifn-_ activates cdk5 to phosphorylate ser(886) in the linker domain of glutamyl-prolyl trna synthetase (eprs), the initial event in assembly of the gait complex. Cdk5/p35 also induces, albeit indirectly via a distinct kinase, phosphorylation of ser(999), the second essential event in gait pathway activation
  Evidence (PMID 21220307; Homo sapiens, macrophage): Ser(886) phosphorylation is required for the interaction of nsap1, which blocks eprs binding to target mrnas. The same phosphorylation event induces subsequent binding of ribosomal protein l13a and gapdh and restores mrna binding. Ifn-_ activates cdk5 to phosphorylate ser(886) in the linker domain of glutamyl-prolyl trna synthetase (eprs), the initial event in assembly of the gait complex. Cdk5/p35 also induces, albeit indirectly via a distinct kinase, phosphorylation of ser(999), the second essential event in gait pathway activation